Pathway figure: Regulation of synaptic connectivity by glia
Paper: Regulation of synaptic connectivity by glia. Cagla Eroglu, et al. Nature. ;468(7321):223-231. PMC4431554, F3
Possible Drosophila melanogaster genes, matched automatically to the figure's text: ced-6, Src42A, Shark

Caption: Two transmembrane proteins, Six-microns-under (SIMU) and Draper, regulate the engulfment and phagocytosis of axosomes by glia in Drosophila. These proteins are homologues and have large extracellular regions with multiple epidermal growth factor (EGF)-like repeats and an EMILIN-like domain. SIMU and Draper function in the same pathway, most probably recognizing synaptic debris by binding to unidentified ‘eat-me’ signals on degenerating axons. SIMU seems to be involved in the initial recognition and uptake steps of engulfment, but it lacks an intracellular signalling domain. By contrast, Draper is capable of intracellular signalling and operates downstream of SIMU. The cytoplasmic adaptor protein CED-6 functions downstream of Draper, mediating the internalization and lysosomal degradation of debris. In addition, Draper triggers cytoskeletal rearrangements and phagocytosis through an interaction with the non-receptor tyrosine kinase SHARK. The kinase SRC42A facilitates the SHARK–Draper interaction by phosphorylating Draper.
